solute carrier family 30 (zinc transporter), member 9
KEGG ortholog K14696
Symbol: SLC30A9, ZNT9

## Diseases
Birk-Landau-Perez syndrome (H02550)

## Functional classification
KEGG Orthology (KO) > Brite Hierarchies > Protein families: signaling and cellular processes > Transporters
Transporters > Solute carrier family (SLC) > SLC30: Zinc efflux transporter

## Genes in model organisms
Homo sapiens (human): SLC30A9
Mus musculus (house mouse): Slc30a9
Drosophila melanogaster (fruit fly): ZnT49B
Caenorhabditis elegans (nematode): slc-30A9
Arabidopsis thaliana (thale cress): AT1G51610
Rattus norvegicus (rat): Slc30a9
Danio rerio (zebrafish): slc30a9
Oryza sativa japonica (Japanese rice): 9269174

## Cross-references
TC: 2.A.4.6

## References
Palmiter RD and Huang L. Efflux and compartmentalization of zinc by members of the SLC30 family of solute carriers. Pflugers Arch 447:744-51 (2004) doi:10.1007/s00424-003-1070-7
